pyrimidine deoxyribonucleotides dephosphorylation (MetaCyc pathway; reactions matched in BKMS-react)

1. dCTP + H2O = dCMP + diphosphate
   enzyme: dCTP diphosphatase (EC 3.6.1.12) [Homo sapiens DCTPP1; Mus musculus Dctpp1; Escherichia coli K-12 nudI]; dUTP diphosphatase (EC 3.6.1.23) [Homo sapiens DUT; Mus musculus Dut; Saccharomyces cerevisiae S288C DUT1; Escherichia coli K-12 dut, nudI; Arabidopsis thaliana DUT; Bacillus subtilis subsp. subtilis str. 168 yncF, yosS]; 8-oxo-dGTP diphosphatase (EC 3.6.1.55) [Escherichia coli K-12 mutT; Arabidopsis thaliana NUDT1; Bacillus subtilis subsp. subtilis str. 168 mutT, ytkD]; (d)CTP diphosphatase (EC 3.6.1.65) [Escherichia coli K-12 nudG]; ATP diphosphatase (EC 3.6.1.8) [Escherichia coli K-12 mazG]; nucleotide diphosphatase (EC 3.6.1.9) [Homo sapiens ASMTL, ENPP1, ENPP3, NUDT15; Mus musculus Enpp1, Enpp3, Nudt15; Saccharomyces cerevisiae S288C NPP1, NPP2, YOR111W; Escherichia coli K-12 yhdE, nudI; Bacillus subtilis subsp. subtilis str. 168 maf]
   note: natural substrates
   ids: KEGG R01668; MetaCyc DCTP-PYROPHOSPHATASE-RXN; SABIO-RK 483; BRENDA BR22752
2. dUTP + H2O = dUMP + diphosphate
   enzyme: dUTP diphosphatase (EC 3.6.1.23) [Homo sapiens DUT; Mus musculus Dut; Saccharomyces cerevisiae S288C DUT1; Escherichia coli K-12 dut, nudI; Arabidopsis thaliana DUT; Bacillus subtilis subsp. subtilis str. 168 yncF, yosS]; ATP diphosphatase (EC 3.6.1.8) [Escherichia coli K-12 mazG]; nucleotide diphosphatase (EC 3.6.1.9) [Homo sapiens ASMTL, ENPP1, ENPP3, NUDT15; Mus musculus Enpp1, Enpp3, Nudt15; Saccharomyces cerevisiae S288C NPP1, NPP2, YOR111W; Escherichia coli K-12 yhdE, nudI; Bacillus subtilis subsp. subtilis str. 168 maf]
   note: natural substrates
   ids: KEGG R02100; MetaCyc DUTP-PYROP-RXN; SABIO-RK 365; BRENDA BR22764
3. 5-hydroxy-CTP + H2O = 5-hydroxy-CMP + diphosphate
   enzyme:  (EC 3.6.1); (d)CTP diphosphatase (EC 3.6.1.65) [Escherichia coli K-12 nudG]
   note: natural substrates
   ids: MetaCyc RXN-14188; BRENDA BS422671
Gene names in square brackets are Swiss-Prot proteins with that EC number.